Organism: Xanthomonas euvesicatoria pv. vesicatoria (strain 85-10) (Xanthomonas campestris pv. vesicatoria)

Sub-pathway: nicotinate D-ribonucleotide from nicotinate
Step 1 of 1: Nicotinate phosphoribosyltransferase, gene pncB (XCV3647), UniProt Q3BPD5, EC 6.3.4.21
  5-phospho-alpha-D-ribose 1-diphosphate + nicotinate + ATP + H2O = nicotinate beta-D-ribonucleotide + ADP + phosphate + diphosphate [RHEA:36163]
  Function: Catalyzes the synthesis of beta-nicotinate D-ribonucleotide from nicotinate and 5-phospho-D-ribose 1-phosphate at the expense of ATP.
  Evidence for the pathway: by sequence model

Sub-pathway: quinolinate from L-kynurenine
Step 1 of 3: Kynurenine 3-monooxygenase, gene kmo (XCV1641), UniProt Q3BV41, EC 1.14.13.9
  L-kynurenine + NADPH + O2 + H(+) = 3-hydroxy-L-kynurenine + NADP(+) + H2O [RHEA:20545]
  Cofactors: FAD
  Function: Catalyzes the hydroxylation of L-kynurenine (L-Kyn) to form 3-hydroxy-L-kynurenine (L-3OHKyn). Required for synthesis of quinolinic acid.
  Evidence for the pathway: by sequence model
Step 2 of 3: Kynureninase, gene kynU (XCV1642), UniProt Q3BV40, EC 3.7.1.3
  L-kynurenine + H2O = anthranilate + L-alanine + H(+) [RHEA:16813]
  3-hydroxy-L-kynurenine + H2O = 3-hydroxyanthranilate + L-alanine + H(+) [RHEA:25143]
  Cofactors: pyridoxal 5'-phosphate
  Function: Catalyzes the cleavage of L-kynurenine (L-Kyn) and L-3-hydroxykynurenine (L-3OHKyn) into anthranilic acid (AA) and 3-hydroxyanthranilic acid (3-OHAA), respectively.
  Evidence for the pathway: by sequence model
Step 3 of 3: 3-hydroxyanthranilate 3,4-dioxygenase, gene nbaC (XCV1645), UniProt Q3BV37, EC 1.13.11.6
  3-hydroxyanthranilate + O2 = (2Z,4Z)-2-amino-3-carboxymuconate 6-semialdehyde [RHEA:17953]
  Cofactors: Fe(2+)
  Function: Catalyzes the oxidative ring opening of 3-hydroxyanthranilate to 2-amino-3-carboxymuconate semialdehyde, which spontaneously cyclizes to quinolinate.
  Evidence for the pathway: by sequence model

Pathway: NAD(+) biosynthesis (cofactor biosynthesis) in Xanthomonas euvesicatoria pv. vesicatoria (strain 85-10) (Xanthomonas campestris pv. vesicatoria).
